ECT2 (epithelial cell transforming sequence 2 oncogene)
Signalling relations curated in SPIKE. Organism: Homo sapiens.

Upstream: PLK1 activates (+) ECT2 by mrna stability [Schmidt 2007, PMID 17332740]
Upstream: CycB-Cdc2 activates (+) ECT2 by phosphorylation [Schmidt 2007, PMID 17332740]
Downstream: ECT2 activates (+) CDC42. ECT2 is a guanine nucleotide exchange factor (GEF) of the Rho GTPases RhoA and Cdc42 [Oceguera-Yanez 2005, PMID 15642749]
Downstream: ECT2 activates (+) RHOA [Glotzer 2005, PMID 15774750]
Interacts with: RACGAP1 (IP) [PMID 18201571]; NCK1 [PMID 17474147]; PIK3R1 [PMID 17474147]